3-deoxy-D-manno-octulosonate biosynthesis in Bartonella henselae (strain ATCC 49882 / DSM 28221 / CCUG 30454 / Houston 1) (Rochalimaea henselae)

Class: Carbohydrate biosynthesis

Sub-pathway: 3-deoxy-D-manno-octulosonate from D-ribulose 5-phosphate
Step 2 of 3: 2-dehydro-3-deoxyphosphooctonate aldolase, gene kdsA (BH05710), UniProt Q6G409, EC 2.5.1.55
  D-arabinose 5-phosphate + phosphoenolpyruvate + H2O = 3-deoxy-alpha-D-manno-2-octulosonate-8-phosphate + phosphate [RHEA:14053]
  Location: Cytoplasm
  Evidence for the pathway: by sequence model
